Organism: Chelativorans sp. (strain BNC1)

Sub-pathway: AMP from IMP
Step 1 of 2: Adenylosuccinate synthetase, gene purA (Meso_3159), UniProt Q11DJ4, EC 6.3.4.4
  IMP + L-aspartate + GTP = N(6)-(1,2-dicarboxyethyl)-AMP + GDP + phosphate + 2 H(+) [RHEA:15753]
  Cofactors: Mg(2+)
  Location: Cytoplasm
  Function: Plays an important role in the de novo pathway of purine nucleotide biosynthesis. Catalyzes the first committed step in the biosynthesis of AMP from IMP.
  Evidence for the pathway: by sequence model

Pathway: AMP biosynthesis via de novo pathway (purine metabolism) in Chelativorans sp. (strain BNC1).
